MNXR196886: reaction in the MetaNetX namespace

Reaction: ochrindole D (MNXM1100658) + diphosphate (MNXM11) + a reduced two electron carrier (MNXM36) + H2O (WATER) = dimethylallyl diphosphate (MNXM132) + hydrodidemethylasterriquinone D (MNXM1363713) + Acceptor (MNXM8975)
Not balanced or not checked.
Compounds:
- ochrindole D (MNXM1100658; metacycM:CPD-16849), C27H22N2O3, charge 0, SMILES CC(C)=CCC1=C(C2=CNC3=CC=CC=C32)C(=O)C(O)=C(C2=CNC3=CC=CC=C32)C1=O
- diphosphate (MNXM11; chebi:33019), HO7P2, charge -3, SMILES [H]OP(=O)([O-])OP(=O)([O-])[O-]
- a reduced two electron carrier (MNXM36; metacycM:Donor-H2), H4*, charge 0, SMILES [H][*]([H])([H])[H]
- H2O (WATER; mnx:WATER), H2O, charge 0, SMILES [H]O[H]
- dimethylallyl diphosphate (MNXM132; chebi:57623), C5H9O7P2, charge -3, SMILES CC(C)=CCOP(=O)([O-])OP(=O)([O-])[O-]
- hydrodidemethylasterriquinone D (MNXM1363713; seedM:cpd35432), C22H18N2O4, charge 0, SMILES O=C1C(O)C(C2=CNC3=CC=CC=C32)C(=O)C(O)C1C1=CNC2=CC=CC=C21
- Acceptor (MNXM8975; keggC:C00028)

The same reaction in each source database:
- ModelSEED rxn46215: 2 H+ + DMAPP + Acceptor + hydrodidemethylasterriquinone D = H2O + PPi + Donor-H2 + ochrindole D
